Reactions and enzymes of one metabolic pathway
- menaquinone C8-methyltransferase (EC 2.1.1.350): 2 S-adenosyl-L-methionine + a menaquinone + reduced flavodoxin = S-adenosyl-L-homocysteine + L-methionine + 5'-deoxyadenosine + an 8-methylmenaquinone + oxidized flavodoxin
   note: natural substrates, generic
   ids: MetaCyc RXN-18515; BRENDA BR52531
-  (EC 2.1.1.M96): S-adenosyl-L-methionine + 8-methylmenaquinone + reduced flavodoxin = 7,8-dimethylmenaquinone + S-adenosyl-L-homocysteine + L-methionine + 5'-deoxyadenosine + oxidized flavodoxin + H+
   note: natural substrates, generic
   ids: MetaCyc RXN-23115
-  (EC 2.1.1.M96): S-adenosyl-L-methionine + menaquinone + reduced flavodoxin = 7-methylmenaquinone + S-adenosyl-L-homocysteine + L-methionine + 5'-deoxyadenosine + oxidized flavodoxin + H+
   note: natural substrates, generic
   ids: MetaCyc RXN-23116
- menaquinone C8-methyltransferase (EC 2.1.1.350): S-adenosyl-L-methionine + 7-methylmenaquinone + reduced flavodoxin = 7,8-dimethylmenaquinone + S-adenosyl-L-homocysteine + L-methionine + 5'-deoxyadenosine + oxidized flavodoxin + H+
   note: natural substrates, generic
   ids: MetaCyc RXN-23117
- no enzyme assigned: menaquinol + oxidized electron carrier = menaquinone + reduced two electron carrier
   note: natural substrates, generic
   ids: MetaCyc RXN-23118
Gene names in square brackets are Swiss-Prot proteins with that EC number.

Pathway: 7,8-dimethylmenaquinone biosynthesis (MetaCyc pathway; reactions matched in BKMS-react)